iYali: Fatty acid degradation
Organism: Yarrowia lipolytica
1 reaction and 3 genes.

1. glutaryl-CoA dehydrogenase (y300052)
   glutaryl-CoA + FAD → crotonoyl-CoA + CO2 + FADH2  (mitochondrion)
   Genes: YALI0E33517g and YALI0E16929g and YALI0D20768g
   Note: Manual curation from iYali4